Relations of Homo sapiens ACOT6 in Recon X, through Pathway Commons
These relations were computed from reaction records, so a cited paper may support only one of the underlying steps.

ACOT6 catalyses a step that follows the step catalysed by AACS [PMID 9153233, 10092594, 10578051, 10817395, 10944470, 11013297 and 5 more]; AANAT [PMID 8661026, 9153233, 10092594, 10578051, 10817395, 10944470 and 5 more]; ABCD1 [PMID 9153233, 10092594, 10578051, 16103133, 16940157]; ACAT2 [PMID 9153233, 10092594, 10578051, 10817395, 10944470, 11013297 and 4 more]; ACOT12 [PMID 6109001, 9153233, 10092594, 10578051, 10817395, 10944470 and 7 more]; ACP2 [PMID 3741411, 6884990, 9153233, 10092594, 10578051, 10817395 and 10 more]; ACP3 [PMID 3741411, 6884990, 9153233, 10092594, 10578051, 10817395 and 10 more]; ACP5 [PMID 3741411, 6884990, 9153233, 10092594, 10578051, 10817395 and 10 more]; ACP6 [PMID 3741411, 6884990, 9153233, 10092594, 10578051, 10817395 and 10 more]; ACSL1 [PMID 9153233, 10092594, 10578051, 10817395, 10944470, 11013297 and 5 more]; ACSL3 [PMID 9153233, 10092594, 10578051, 10817395, 10944470, 11013297 and 5 more]; ACSL4 [PMID 9153233, 10092594, 10578051, 10817395, 10944470, 11013297 and 5 more]; AGPAT1 [PMID 9153233, 10092594, 10578051, 10817395, 10944470, 11013297 and 4 more]; AGPAT2 [PMID 9153233, 10092594, 10578051, 10817395, 10944470, 11013297 and 4 more]; AGPAT4 [PMID 9153233, 10092594, 10578051, 10817395, 10944470, 11013297 and 4 more]; AGPAT5 [PMID 9153233, 10092594, 10578051, 10817395, 10944470, 11013297 and 4 more]; ALDH1A3 [PMID 6884990, 9153233, 10092594, 10578051, 10817395, 10944470 and 6 more]; ALDH3A1 [PMID 6884990, 9153233, 10092594, 10578051, 10817395, 10944470 and 6 more]; ALDH3B1 [PMID 6884990, 9153233, 10092594, 10578051, 10817395, 10944470 and 6 more]; ALDH3B2 [PMID 6884990, 9153233, 10092594, 10578051, 10817395, 10944470 and 6 more]; ALPG [PMID 3741411, 6884990, 9153233, 10092594, 10578051, 10817395 and 10 more]; ALPI [PMID 3741411, 6884990, 9153233, 10092594, 10578051, 10817395 and 10 more]; ALPL [PMID 3741411, 6884990, 9153233, 10092594, 10578051, 10817395 and 10 more]; ALPP [PMID 3741411, 6884990, 9153233, 10092594, 10578051, 10817395 and 10 more]; BAAT [PMID 9153233, 10092594, 10578051, 10817395, 10884298, 10944470 and 6 more].
ACOT6 catalyses a step that follows the step catalysed by CHAT [PMID 9153233, 10092594, 10578051, 10817395, 10861222, 10944470 and 5 more]; COASY [PMID 9153233, 10092594, 10578051, 10817395, 10944470, 11013297 and 4 more]; CPT1A [PMID 44, 1988962, 3955080, 7551818, 7977144, 8214594 and 40 more]; CPT1B [PMID 44, 1988962, 3955080, 7551818, 7977144, 8214594 and 40 more]; CPT1C [PMID 44, 1988962, 3955080, 7551818, 7977144, 8214594 and 40 more]; CPT2 [PMID 44, 1988962, 3955080, 7551818, 7977144, 8214594 and 40 more]; DGAT1 [PMID 9153233, 10092594, 10578051, 10817395, 10944470, 11013297 and 5 more]; DGAT2 [PMID 9153233, 10092594, 10578051, 10817395, 10944470, 11013297 and 5 more]; ELOVL4 [PMID 9153233, 10092594, 10578051, 10817395, 10944470, 11013297 and 6 more]; ENPP1 [PMID 3741411, 6884990, 9153233, 10092594, 10578051, 10817395 and 10 more]; FASN [PMID 2669958, 9153233, 10092594, 10578051, 10817395, 10944470 and 7 more]; GNPAT [PMID 9153233, 9459311, 10092594, 10578051, 10817395, 10944470 and 5 more]; GNPNAT1 [PMID 9153233, 10092594, 10578051, 10817395, 10944470, 11013297 and 4 more]; GPAT4 [PMID 9153233, 10092594, 10578051, 10817395, 10944470, 11013297 and 4 more]; GPD2 [PMID 1924964, 2009071, 2884217, 7341659, 9153233, 10092594 and 9 more]; HIBCH [PMID 8824301, 9153233, 10092594, 10578051, 10817395, 10944470 and 5 more]; HMGCR [PMID 6833883, 9153233, 10092594, 10578051, 10817395, 10944470 and 7 more]; HMGCS1 [PMID 1358203, 9153233, 10092594, 10578051, 10817395, 10944470 and 5 more]; HMGCS2 [PMID 1358203, 9153233, 10092594, 10578051, 10817395, 10944470 and 5 more]; IDH1 [PMID 1735445, 1988962, 2355017, 6361812, 7892212, 9153233 and 9 more]; IDH2 [PMID 1735445, 1988962, 2355017, 6361812, 7892212, 9153233 and 9 more]; LEFTY1 [PMID 438652, 6173037, 9153233, 10092594, 10578051, 10749848 and 9 more]; MLYCD [PMID 11013297, 12123667, 12955715]; MOGAT1 [PMID 9153233, 10092594, 10578051, 10817395, 10944470, 11013297 and 4 more]; MOGAT2 [PMID 9153233, 10092594, 10578051, 10817395, 10944470, 11013297 and 4 more].
ACOT6 catalyses a step that follows the step catalysed by NUDT12 [PMID 3741411, 6884990, 9153233, 10092594, 10578051, 10817395 and 10 more]; OLAH [PMID 9153233, 9159116, 10092594, 10578051, 16103133, 16940157]; PIGW [PMID 9153233, 10092594, 10578051, 10817395, 10944470, 11013297 and 5 more]; PYCR1 [PMID 438652, 6173037, 9153233, 10092594, 10578051, 10749848 and 9 more]; PYCR2 [PMID 438652, 6173037, 9153233, 10092594, 10578051, 10749848 and 9 more]; PYCR3 [PMID 438652, 6173037, 9153233, 10092594, 10578051, 10749848 and 9 more]; RPL14 [PMID 9153233, 10092594, 10479480, 10578051, 16103133, 16940157]; RRM1 [PMID 9153233, 10092594, 10578051, 15907797, 16103133, 16940157 and 2 more]; RRM2 [PMID 9153233, 10092594, 10578051, 15907797, 16103133, 16940157 and 2 more]; RRM2B [PMID 9153233, 10092594, 10578051, 15907797, 16103133, 16940157 and 2 more]; SAT1 [PMID 9153233, 10092594, 10578051, 10817395, 10944470, 11013297 and 5 more]; SAT2 [PMID 9153233, 10092594, 10578051, 10817395, 10944470, 11013297 and 5 more]; SLC10A2 [PMID 7592981, 8132774, 9109432, 10817395, 10944470, 11454857 and 2 more]; SLC25A16 [PMID 9153233, 10092594, 10578051, 10817395, 10944470, 11013297 and 5 more]; SLC27A2 [PMID 9153233, 10092594, 10479480, 10578051, 10817395, 10944470 and 7 more]; SLC27A5 [PMID 9153233, 10092594, 10479480, 10578051, 12856180, 15522816 and 2 more]; SLC33A1 [PMID 9153233, 10092594, 10578051, 10817395, 10944470, 11013297 and 4 more]; SLC7A9 [PMID 10817395, 10944470, 11013297, 11076394, 11076396, 11454857 and 3 more]; SLCO1A2 [PMID 9007731, 9334206, 10817395, 10944470, 11454857, 11673457 and 1 more]; SLCO1B1 [PMID 9007731, 9334206, 10817395, 10944470, 11454857, 11673457 and 1 more]; SOAT1 [PMID 8407899, 9153233, 10092594, 10578051, 10817395, 10944470 and 6 more]; SOAT2 [PMID 9153233, 10092594, 10578051, 10817395, 10944470, 11013297 and 4 more]; SPTLC1 [PMID 9153233, 10092594, 10578051, 10817395, 10944470, 11013297 and 4 more]; SPTLC2 [PMID 9153233, 10092594, 10578051, 10817395, 10944470, 11013297 and 4 more].
ACOT6 catalyses a step that precedes the step catalysed by AACS [PMID 9153233, 10092594, 10578051, 10817395, 10843999, 10944470 and 6 more]; ABCB11 [PMID 9738950, 9806540, 9813153, 10817395, 10944470, 11454857 and 1 more]; ABCD1 [PMID 9153233, 10092594, 10578051, 16103133, 16940157]; ACAT2 [PMID 9153233, 10092594, 10578051, 10817395, 10944470, 11013297 and 4 more]; ACLY [PMID 2295639, 9153233, 10092594, 10578051, 10817395, 10944470 and 5 more]; ACOT12 [PMID 238571, 2901103, 9153233, 10092594, 10578051, 10817395 and 8 more]; ACP2 [PMID 3741411, 6884990, 9153233, 10092594, 10578051, 10817395 and 10 more]; ACP3 [PMID 3741411, 6884990, 9153233, 10092594, 10578051, 10817395 and 10 more]; ACP5 [PMID 3741411, 6884990, 9153233, 10092594, 10578051, 10817395 and 10 more]; ACP6 [PMID 3741411, 6884990, 9153233, 10092594, 10578051, 10817395 and 10 more]; ACSBG2 [PMID 9153233, 10092594, 10578051, 10817395, 10944470, 11013297 and 6 more]; ACSL1 [PMID 1531127, 9153233, 10092594, 10578051, 10817395, 10944470 and 6 more]; ACSL3 [PMID 1531127, 9153233, 10092594, 10578051, 10817395, 10944470 and 6 more]; ACSL4 [PMID 9153233, 10092594, 10578051, 10817395, 10944470, 11013297 and 5 more]; ACSL5 [PMID 1531127, 9153233, 10092594, 10578051, 10817395, 10944470 and 5 more]; ACSS2 [PMID 9153233, 10092594, 10578051, 10817395, 10843999, 10944470 and 6 more]; ALDH1A3 [PMID 6884990, 9153233, 10092594, 10578051, 10817395, 10944470 and 6 more]; ALDH3A1 [PMID 6884990, 9153233, 10092594, 10578051, 10817395, 10944470 and 6 more]; ALDH3B1 [PMID 6884990, 9153233, 10092594, 10578051, 10817395, 10944470 and 6 more]; ALDH3B2 [PMID 6884990, 9153233, 10092594, 10578051, 10817395, 10944470 and 6 more]; ALPG [PMID 3741411, 6884990, 9153233, 10092594, 10578051, 10817395 and 10 more]; ALPI [PMID 3741411, 6884990, 9153233, 10092594, 10578051, 10817395 and 10 more]; ALPL [PMID 3741411, 6884990, 9153233, 10092594, 10578051, 10817395 and 10 more]; ALPP [PMID 3741411, 6884990, 9153233, 10092594, 10578051, 10817395 and 10 more]; BAAT [PMID 9153233, 10092594, 10578051, 10817395, 10884298, 10944470 and 6 more].
ACOT6 catalyses a step that precedes the step catalysed by CHAT [PMID 9153233, 10092594, 10578051, 10817395, 10861222, 10944470 and 5 more]; CPT1A [PMID 44, 1988962, 3955080, 7551818, 7977144, 8214594 and 40 more]; CPT1B [PMID 44, 1988962, 3955080, 7551818, 7977144, 8214594 and 40 more]; CPT1C [PMID 44, 1988962, 3955080, 7551818, 7977144, 8214594 and 40 more]; CPT2 [PMID 44, 1988962, 3955080, 7551818, 7977144, 8214594 and 40 more]; ENPP1 [PMID 3741411, 6884990, 9153233, 10092594, 10578051, 10817395 and 10 more]; FASN [PMID 9153233, 10092594, 10578051, 10817395, 10944470, 11013297 and 6 more]; GLYCTK [PMID 4561013, 9153233, 10092594, 10578051, 10817395, 10944470 and 6 more]; GPD2 [PMID 1924964, 2009071, 2884217, 7341659, 9153233, 10092594 and 9 more]; IDH1 [PMID 1735445, 1988962, 2355017, 6361812, 7892212, 9153233 and 9 more]; IDH2 [PMID 1735445, 1988962, 2355017, 6361812, 7892212, 9153233 and 9 more]; LEFTY1 [PMID 438652, 6173037, 9153233, 10092594, 10578051, 10749848 and 9 more]; NUDT12 [PMID 3741411, 6884990, 9153233, 10092594, 10578051, 10817395 and 10 more]; OLAH [PMID 9153233, 9159116, 10092594, 10578051, 16103133, 16940157]; PYCR1 [PMID 438652, 6173037, 9153233, 10092594, 10578051, 10749848 and 9 more]; PYCR2 [PMID 438652, 6173037, 9153233, 10092594, 10578051, 10749848 and 9 more]; PYCR3 [PMID 438652, 6173037, 9153233, 10092594, 10578051, 10749848 and 9 more]; RPL14 [PMID 9153233, 10092594, 10479480, 10578051, 16103133, 16940157]; RRM1 [PMID 9153233, 10092594, 10578051, 15907797, 16103133, 16940157 and 2 more]; RRM2 [PMID 9153233, 10092594, 10578051, 15907797, 16103133, 16940157 and 2 more]; RRM2B [PMID 9153233, 10092594, 10578051, 15907797, 16103133, 16940157 and 2 more]; SCD [PMID 9153233, 10092594, 10578051, 14967823, 16103133, 16940157]; SLC25A16 [PMID 9153233, 10092594, 10578051, 10817395, 10944470, 11013297 and 5 more]; SLC27A2 [PMID 9153233, 10092594, 10198260, 10479480, 10578051, 10817395 and 13 more]; SLC27A3 [PMID 9153233, 10092594, 10578051, 10817395, 10944470, 11013297 and 8 more].
ACOT6 catalyses a step that precedes the step catalysed by SLC27A4 [PMID 9, 2009, 9153233, 10092594, 10518211, 10578051 and 13 more]; SLC27A5 [PMID 9153233, 10092594, 10479480, 10578051, 10817395, 10944470 and 11 more]; SLC27A6 [PMID 9153233, 10092594, 10578051, 10817395, 10944470, 11013297 and 8 more]; SLC7A9 [PMID 10817395, 10944470, 11013297, 11076394, 11076396, 11454857 and 3 more]; SLCO1A2 [PMID 9007731, 9334206, 10817395, 10944470, 11454857, 11673457 and 1 more]; SLCO1B1 [PMID 9007731, 9334206, 10817395, 10944470, 11454857, 11673457 and 1 more].
ACOT6 controls consumption of Omega-Carboxy-trinor-leukotriene B4 [PMID 11673457]; behenate [PMID 9153233, 10092594, 10578051, 16103133, 16940157]; chenodeoxycholate [PMID 10817395, 10944470, 11454857, 11673457]; chenodeoxycholoyl-CoA [PMID 10817395, 10944470, 11454857, 11673457]; cholate [PMID 10817395, 10944470, 11454857, 11673457]; choloyl-CoA(4-) [PMID 10817395, 10944470, 11454857, 11673457]; coenzyme A(4-) [PMID 9153233, 10092594, 10578051, 10817395, 10944470, 11013297 and 4 more]; icosanoate [PMID 9153233, 10092594, 10578051, 16103133, 16940157]; icosanoyl-CoA [PMID 9153233, 10092594, 10578051, 16103133, 16940157]; octadecanoate [PMID 9153233, 10092594, 10578051, 16103133, 16940157]; propionate [PMID 11013297]; propionyl-CoA(4-) [PMID 11013297]; stearoyl-CoA(4-) [PMID 9153233, 10092594, 10578051, 16103133, 16940157]; tetracosanoate [PMID 9153233, 10092594, 10578051, 16103133, 16940157]; tetracosanoyl-CoA [PMID 9153233, 10092594, 10578051, 16103133, 16940157].
ACOT6 controls production of Omega-Carboxy-trinor-leukotriene B4 [PMID 11673457]; behenate [PMID 9153233, 10092594, 10578051, 16103133, 16940157]; chenodeoxycholate [PMID 10817395, 10944470, 11454857, 11673457]; chenodeoxycholoyl-CoA [PMID 10817395, 10944470, 11454857, 11673457]; cholate [PMID 10817395, 10944470, 11454857, 11673457]; choloyl-CoA(4-) [PMID 10817395, 10944470, 11454857, 11673457]; coenzyme A(4-) [PMID 9153233, 10092594, 10578051, 10817395, 10944470, 11013297 and 4 more]; icosanoate [PMID 9153233, 10092594, 10578051, 16103133, 16940157]; icosanoyl-CoA [PMID 9153233, 10092594, 10578051, 16103133, 16940157]; octadecanoate [PMID 9153233, 10092594, 10578051, 16103133, 16940157]; propionate [PMID 11013297]; propionyl-CoA(4-) [PMID 11013297]; stearoyl-CoA(4-) [PMID 9153233, 10092594, 10578051, 16103133, 16940157]; tetracosanoate [PMID 9153233, 10092594, 10578051, 16103133, 16940157]; tetracosanoyl-CoA [PMID 9153233, 10092594, 10578051, 16103133, 16940157].